Curated chemical-gene interactions, Comparative Toxicogenomics Database
Organism: Bos taurus

The compound results in increased expression of protein:
- HMOX1, TXNRD1 (PMID 17320913)

The compound affects the localization of protein:
- NFE2L2 (PMID 17320913)

The compound results in increased expression of mRNA:
- TXNRD1 (PMID 17320913)

Interactions in context:
- the compound inhibits the reaction [IL6 protein results in increased expression of ICAM1 mRNA] (PMID 17320913)
- the compound inhibits the reaction [Lipopolysaccharides results in increased expression of ICAM1 mRNA] (PMID 17320913)
- Buthionine Sulfoximine promotes the reaction [the compound inhibits the reaction [IL6 protein results in increased phosphorylation of STAT3 protein]] (PMID 17320913)
- the compound inhibits the reaction [IL6 protein results in increased phosphorylation of STAT3 protein] (PMID 17320913)
- the compound inhibits the reaction [Lipopolysaccharides affects the localization of RELA protein] (PMID 17320913)

Compound: Chalcone (MeSH D002599)
